15-acetyldeoxynivalenol
Gallus gallus, Comparative Toxicogenomics Database, MeSH C046760

Interactions in context:
- [fumonisin B1 co-treated with HT-2 toxin co-treated with T-2 Toxin co-treated with deoxynivalenol co-treated with 3-acetyldeoxynivalenol co-treated with 15-acetyldeoxynivalenol] affects the expression of AHR1A mRNA (PMID 38092155)
- [fumonisin B1 co-treated with HT-2 toxin co-treated with T-2 Toxin co-treated with deoxynivalenol co-treated with 3-acetyldeoxynivalenol co-treated with 15-acetyldeoxynivalenol] affects the expression of AHRR mRNA (PMID 38092155)
- [fumonisin B1 co-treated with HT-2 toxin co-treated with T-2 Toxin co-treated with deoxynivalenol co-treated with 3-acetyldeoxynivalenol co-treated with 15-acetyldeoxynivalenol] affects the expression of CYP1A2 mRNA (PMID 38092155)
- [fumonisin B1 co-treated with HT-2 toxin co-treated with T-2 Toxin co-treated with deoxynivalenol co-treated with 3-acetyldeoxynivalenol co-treated with 15-acetyldeoxynivalenol] results in increased expression of GPX3 mRNA (PMID 38092155)
- [fumonisin B1 co-treated with HT-2 toxin co-treated with T-2 Toxin co-treated with deoxynivalenol co-treated with 3-acetyldeoxynivalenol co-treated with 15-acetyldeoxynivalenol] results in increased expression of GPX4 mRNA (PMID 38092155)
- [fumonisin B1 co-treated with HT-2 toxin co-treated with T-2 Toxin co-treated with deoxynivalenol co-treated with 3-acetyldeoxynivalenol co-treated with 15-acetyldeoxynivalenol] results in increased expression of GSR mRNA (PMID 38092155)
- [fumonisin B1 co-treated with HT-2 toxin co-treated with T-2 Toxin co-treated with deoxynivalenol co-treated with 3-acetyldeoxynivalenol co-treated with 15-acetyldeoxynivalenol] results in increased expression of GSS mRNA (PMID 38092155)
- [fumonisin B1 co-treated with HT-2 toxin co-treated with T-2 Toxin co-treated with deoxynivalenol co-treated with 3-acetyldeoxynivalenol co-treated with 15-acetyldeoxynivalenol] affects the expression of HSP90AA1 mRNA (PMID 38092155)
- [fumonisin B1 co-treated with HT-2 toxin co-treated with T-2 Toxin co-treated with deoxynivalenol co-treated with 3-acetyldeoxynivalenol co-treated with 15-acetyldeoxynivalenol] affects the expression of KEAP1 mRNA (PMID 38092155)
- [fumonisin B1 co-treated with HT-2 toxin co-treated with T-2 Toxin co-treated with deoxynivalenol co-treated with 3-acetyldeoxynivalenol co-treated with 15-acetyldeoxynivalenol] affects the expression of NFE2L2 mRNA (PMID 38092155)
- [fumonisin B1 co-treated with HT-2 toxin co-treated with T-2 Toxin co-treated with deoxynivalenol co-treated with 3-acetyldeoxynivalenol co-treated with 15-acetyldeoxynivalenol] affects the expression of NFKB1 mRNA (PMID 38092155)
